# 2-formamido-N(1)-(5-O-phosphonato-beta-D-ribosyl)acetamidine
Type: small molecule
Organism: Homo sapiens
Identifier: CHEBI:147287

Curated causal relations that act on it:
1. PFAS (Phosphoribosylformylglycinamidine synthase) up-regulates the quantity of 2-formamido-N(1)-(5-O-phosphonato-beta-D-ribosyl)acetamidine (small molecule) by chemical modification.
  Evidence (PMID 33179964; Homo sapiens): The first two reactions catalyzed by TGART are sequential and produce FGAR, which is then acted upon by the third enzyme in the pathway, formylglycinamidine synthase (PFAS/FGAMS).The transferred ammonia is then used to convert FGAR to FGAM. The FGAMS protein exhibits interesting biophys ical properties and will be covered later in this review. The FGAM produced by FGAMS is then converted into AIR by the AIRS domain of TGART, resulting in a five membered ring closure.
2. N(2)-formyl-N(1)-(5-phospho-beta-D-ribosyl)glycinamide(2-) (small molecule) up-regulates the quantity of 2-formamido-N(1)-(5-O-phosphonato-beta-D-ribosyl)acetamidine (small molecule) as its precursor.
  Evidence (PMID 33179964; Homo sapiens): The first two reactions catalyzed by TGART are sequential and produce FGAR, which is then acted upon by the third enzyme in the pathway, formylglycinamidine synthase (PFAS/FGAMS).The transferred ammonia is then used to convert FGAR to FGAM. The FGAMS protein exhibits interesting biophys ical properties and will be covered later in this review. The FGAM produced by FGAMS is then converted into AIR by the AIRS domain of TGART, resulting in a five membered ring closure.
3. GART (Trifunctional purine biosynthetic protein adenosine-3) down-regulates the quantity of 2-formamido-N(1)-(5-O-phosphonato-beta-D-ribosyl)acetamidine (small molecule) by chemical modification.
  Evidence (PMID 33179964; Homo sapiens): The second enzyme in the DNPB pathway is trifunc tional GART (TGART), whose domains and activities include: glycinamide ribonucleotide synthase (GARS) that catalyzes the ATP-dependent process that uses 5- PRA and Gly to make glycinamide ribonucleotide (GAR); glycinamide ribonucleotide transformylase (GART) that transfers the formyl group of N10-formyltetrahydrofolate to GAR, generating formylglycinamide ribonucleotide (FGAR); and aminoimidazole ribonucleotide synthase (AIRS) that converts formylglycinamidine ribonucleotide (FGAM) to aminoimidazole ribonucleotide (AIR) in an ATP-dependent manner.